Sporulation proteins/ other (part 1 of 2)

Organism: Bacillus subtilis 168
Source: SubtiWiki functional category

Genes and their functions (part 1 of 2):
- adhB (BSU_26970): unknown
   modification: CoA is attached to Cys-150 in spores [PMID 33206970]
   localization: spore wall (according to Swiss-Prot)
- asd (BSU_16750): biosynthesis of threonine, lysine, dipicolic acid, peptidoglycan
   product: aspartate-semialdehyde dehydrogenase
   EC: 1.2.1.11
   reaction: L-aspartate 4-semialdehyde + NADP+ + phosphate => 4-phospho-L-aspartate + H+ + NADPH (according to UniProt)
   modification: phosphorylation on Ser-98 AND Tyr-146 [PMID 17218307]
   essential: yes
- asnO (BSU_10790): biosynthesis of asparagine
   product: asparagine synthetase (glutamine-hydrolysing)
   EC: 6.3.5.4
   reaction: ATP + H2O + L-aspartate + L-glutamine => AMP + diphosphate + H+ + L-asparagine + L-glutamate (according to UniProt)
- azoR2 (BSU_33540): resistance to 2-methylhydroquinone
   product: azoreductase
   reaction: anthranilate + N,N-dimethyl-1,4-phenylenediamine + 2 NAD+ => 2-(4-dimethylaminophenyl)diazenylbenzoate + 2 H+ + 2 NADH (according to UniProt)
- bdbC (BSU_33470): oxidative folding of proteins
   product: thiol-disulfide oxidoreductase
   reaction: formation of thiol disulfide bonds in comEC and comGC (together with bdbD) [PMID 11744713]; oxidative folding of sunA (together with bdbB)
   localization: cell membrane (according to Swiss-Prot)
- bdbD (BSU_33480): oxidative folding of proteins
   product: thiol-disulfide oxidoreductase
   reaction: formation of thiol disulfide bonds in comEC and comGC (together with bdbC) [PMID 11744713]
   cofactors: Ca (2+) [PMID 19535335]
   localization: membrane, faced to the outer side of the membrane [PMID 19535335]
- bofA (BSU_00230): control of sigma-K activation
   product: inhibitor of spoIVFB metalloprotease
   localization: integral mother cell membrane protein [PMID 30403663, 11959848]
- bofC (BSU_27750): control of processing of pro-sigK by spoIVFB
   product: forespore regulator of the sigma-K checkpoint
- ccpB (BSU_40870): unknown
   product: transcriptional regulator (LacI family)
- cdaS (BSU_19430): synthesis of c-di-AMP
   product: sporulation-specific diadenylate cyclase
   EC: 2.7.7.85
   reaction: synthesis of c-di-AMP from two molecules of ATP [PMID 23192352]; 2 ATP => 3',3'-c-di-AMP + 2 diphosphate (according to UniProt)
- chaA (BSU_07920): calcium export
   product: calcium export via proton antiporter
   localization: cell membrane [PMID 30602489, 23798403]
- clpC (BSU_00860): protein degradation, positive regulator of autolysin (lytC and lytD) synthesis
   product: AAA unfoldase, ATPase subunit of the clpC-clpP protease
   reaction: ATPase/chaperone
   modification: phosphorylated on Arg-5 and Arg-254 [PMID 22517742]; phosphorylated on Arg-70 [PMID 31221751]
   localization: cytoplasmic polar clusters, excluded from the nucleoid, induced clustering upon heatshock, colocalization with clpP [PMID 18786145]; forms foci coincident with nucleoid edges, usually near cell poles [PMID 18689473]
- coxA (BSU_27830): resistance of the spore
   product: spore cortex protein
- csbX (BSU_27760): unknown
   product: putative 2-oxoglutarate permease
   localization: forespore intermembrane space (according to Swiss-Prot)
- csfB (BSU_00240): control of sigG and sigE activity
   product: inhibitor of sigG and sigE
   reaction: inhibitor of sigG and sigE [PMID 29526435, 17921305, 19497328]
   cofactors: Zn2+ [PMID 29526435]
   localization: forespore and mother cell [PMID 25835496]
- ctaA (BSU_14870): heme biosynthesis
   product: heme A synthase
   EC: 1.3.-.-
   reaction: heme A synthesis from protoheme IX (heme B)
   cofactors: heme B
   localization: cell membrane (according to Swiss-Prot)
- ctpB (BSU_35240): control of sigK activation
   product: carboxy-terminal processing serine protease, cleaves spoIVFA
   reaction: The enzyme shows specific recognition of a C-terminal tripeptide, Xaa-Yaa-Zaa, in which Xaa is preferably Ala or Leu, Yaa is preferably Ala or Tyr, and Zaa is preferably Ala, but then cleaves at a variable distance from the C-terminus. A typical cleavage is -Ala-Ala-|-Arg-Ala-Ala-Lys-Glu-Asn-Tyr-Ala-Leu-Ala-Ala (according to UniProt)
   effectors: substrate binding of CtpB induces opening of the PDZ gate and protease activation [PMID 24243021]; ctpB acts in concert with a second signaling protease, spoIVB [PMID 24243021]
   localization: intracellular space between the mother cell and the forespore [PMID 24243021]
- cwlC (BSU_17410): mother cell lysis
   product: N-acetylmuramoyl-L-alanine amidase
   EC: 3.5.1.28
   reaction: Hydrolyzes the link between N-acetylmuramoyl residues and L-amino acid residues in certain cell-wall glycopeptides (according to UniProt)
   localization: secreted (according to Swiss-Prot)
- cwlD (BSU_01530): spore cortex peptidoglycan synthesis
   product: N-acetylmuramoyl-L-alanine amidase
   EC: 3.5.1.28
   reaction: formation of muramic acid delta-lacton in spore cortex peptidoglycan [PMID 14679227]; hydrolyzes the link between N-acetylmuramoyl residues and L-amino acid residues in spore peptidoglycan [PMID 40875325]
   localization: secreted (according to Swiss-Prot)
- cwlH (BSU_25710): cell wall metabolism
   product: N-acetylmuramoyl-L-alanine amidase
   EC: 3.5.1.28
   reaction: Hydrolyzes the link between N-acetylmuramoyl residues and L-amino acid residues in certain cell-wall glycopeptides (according to UniProt)
   localization: secreted (according to UniProt)
- dacB (BSU_23190): control of peptide cross-linking in spore peptidoglycan
   product: penicillin-binding protein 5*, D-alanyl-D-alanine carboxypeptidase
   reaction: modifies degree of cross-linking of glycan strands in peptidoglycan [PMID 9864321]; Preferential cleavage: (Ac)(2)-L-Lys-D-Ala-|-D-Ala. Also transpeptidation of peptidyl-alanyl moieties that are N-acyl substituents of D-alanine (according to UniProt)
   localization: cell membrane (according to Swiss-Prot)
- dacF (BSU_23480): control of peptide cross-linking in spore peptidoglycan
   product: penicillin-binding protein I, D-alanyl-D-alanine carboxypeptidase
   reaction: modifies degree of cross-linking of glycan strands in peptidoglycan [PMID 9864321]; Preferential cleavage: (Ac)(2)-L-Lys-D-Ala-|-D-Ala. Also transpeptidation of peptidyl-alanyl moieties that are N-acyl substituents of D-alanine (according to UniProt)
   localization: secreted (via signal peptide) (according to UniProt)
- dapA (BSU_16770): biosynthesis of lysine and peptidoglycan
   product: dihydrodipicolinate synthase
   EC: 4.2.1.52
   reaction: L-aspartate 4-semialdehyde + pyruvate => (2S,4S)-4-hydroxy-2,3,4,5-tetrahydrodipicolinate + H+ + H2O (according to UniProt)
   localization: cytoplasm (according to Swiss-Prot)
   essential: yes
- dapG (BSU_16760): biosynthesis of lysine and peptidoglycan
   product: aspartokinase I (alpha and beta subunits)
   EC: 2.7.2.4
   reaction: ATP + L-aspartate => 4-phospho-L-aspartate + ADP (according to UniProt)
   effectors: inhibited by diaminopimelic acid [PMID 2152900]
   essential: yes
- divIB (BSU_15240): septum formation
   product: cell-division protein, member of the divisome
   localization: cell membrane [PMID 9426141]
   essential: yes
- divIC (BSU_00620): septum formation
   product: cell-division protein, member of the divisome
   reaction: stabilizes ftsL against rasP cleavage [PMID 20644139]
   localization: membrane bound [PMID 9426141]
   essential: yes
- exoA (BSU_40880): repair of oxidative DNA damage in spores
   product: apurinic/apyrimidinic endonuclease
   reaction: Exonucleolytic cleavage in the 3'- to 5'-direction to yield nucleoside 5'-phosphates (according to UniProt); binds to 8-oxoG, abasic, and RNA base DNA lesions [PMID 37250769]
   localization: cytoplasm (according to Swiss-Prot)
- exuR (BSU_12370): regulation of hexuronate utilization
   product: transcriptional repressor (LacI family)
   effectors: galacturonate acts as the molecular inducer [PMID 9882655]
- exuT (BSU_12360): hexuronate uptake
   product: hexuronate transporter
   localization: cell membrane (according to Swiss-Prot)
- fabL (BSU_08650): fatty acid biosynthesis
   product: enoyl-acyl carrier protein reductase
   reaction: 2,3-saturated acyl-[ACP] + NADP+ => (2E)-enoyl-[ACP] + H+ + NADPH (according to UniProt)
- fin (BSU_00540): control of sporulation
   product: feedback inhibitor of sigF activity
   reaction: binding of Fin to the ß' subunit of RNA polymerase prevents binding of sigF, and thus sigF-dependent transcription [PMID 28598017]
   localization: localizes diffusely within the forespore compartment of sporangia at both early and late stages of sporulation, cytosolic protein [PMID 21037003]
- fisB (BSU_32350): release of the forespore into the mother cell cytoplasm
   product: membrane fission protein
   reaction: mediates membrane fission during sporulation [PMID 23388828]; binds cardiolipin [PMID 23388828]
   localization: cell membrane [PMID 23388828]; forms dynamic foci which become immobilized at the site of membrane fission [PMID 34185788, 23388828]
- ftsY (BSU_15950): protein secretion
   product: signal recognition particle
   localization: cell membrane, peripheral, via N-terminal lipid-binding domain [PMID 19414018]
   essential: yes
- glcU (BSU_03920): unknown
   localization: cell membrane (according to UniProt)
- glgA (BSU_30950): glycogen biosynthesis
   product: glycogen synthase (ADPGlc)
   EC: 2.4.1.21
   reaction: [(1→4)-α-D-glucosyl](n) + ADP-α-D-glucose => [(1→4)-α-D-glucosyl](n+1) + ADP + H+ (according to UniProt)
- glgB (BSU_30980): glycogen biosynthesis
   product: 1,4-alpha-glucan branching enzyme
   EC: 2.4.1.18
   reaction: Transfers a segment of a (1->4)-alpha-D-glucan chain to a primary hydroxy group in a similar glucan chain (according to UniProt)
- glgC (BSU_30970): glycogen biosynthesis
   product: glucose-1-phosphate adenylyltransferase
   EC: 2.7.7.27
   reaction: α-D-glucose 1-phosphate + ATP + H+ => ADP-α-D-glucose + diphosphate (according to UniProt)
- glgD (BSU_30960): glycogen biosynthesis
   product: glucose-1-phosphate adenylyltransferase
- glgP (BSU_30940): glycogen biosynthesis
   product: glycogen phosphorylase
   EC: 2.4.1.1
   reaction: [(1→4)-α-D-glucosyl](n) + phosphate => [(1→4)-α-D-glucosyl](n-1) + α-D-glucose 1-phosphate (according to UniProt)
   cofactors: PLP (according to UniProt)
   modification: phosphorylation on (Thr-291 OR Ser-294) [PMID 17218307]
- glnH (BSU_27440): glutamine uptake
   product: glutamine ABC transporter (binding protein)
   localization: attached to the membrane via glnM-glnP [PMID 10092453]
- glnM (BSU_27450): glutamine uptake
   product: glutamine ABC transporter (membrane protein)
   localization: cell membrane [PMID 10092453]
- glnP (BSU_27460): glutamine uptake
   product: glutamine ABC transporter (membrane protein)
   localization: cell membrane [PMID 10092453]
- glnQ (BSU_27430): glutamine uptake
   product: glutamine ABC transporter (ATP-binding protein)
   localization: attached to the membrane via glnM-glnP [PMID 10092453]
- hbuT (BSU_39000): 3-hydroxybutyrate utilization
   product: transporter for 3-hydroxybutyrate
   reaction: uptake of 3-hydroxybutyrate [PMID 26363016]
   localization: cell membrane (according to UniProt)
- htrC (BSU_40360): unknown
   product: putative quality control membrane protease
   localization: inner spore membrane [PMID 26731423]
- ispG (BSU_25070): MEP pathway of isoprenoid biosynthesis
   product: 1-hydroxy-2-methyl-2-(E)-butenyl-4-diphosphate synthase
   EC: 1.17.7.3
   reaction: (2E)-4-hydroxy-3-methylbut-2-enyl diphosphate + 2 H+ + H2O + oxidized [flavodoxin] => 2-C-methyl-D-erythritol 2,4-cyclic diphosphate + reduced [flavodoxin] (according to UniProt)
   cofactors: Fe-S cluster [PMID 29292548]
   localization: secreted (according to Swiss-Prot)
   essential: yes
- kamA (BSU_19690): unknown
   product: lysine 2,3-aminomutase
   EC: 5.4.3.2
   reaction: L-lysine => (3S)-3,6-diaminohexanoate (according to UniProt)
   cofactors: Fe-S cluster [PMID 29292548]; PLP (according to UniProt)
- katX (BSU_38630): detoxification (degradation) of hydrogen peroxide
   product: catalase (major catalase in spores)
   reaction: 2 H2O2 => 2 H2O + O2 (according to UniProt)
   localization: cytoplasm (according to Swiss-Prot)
- ligD (BSU_13400): non-homologous end joining DNA repair, repair of gapped DNA substrates
   product: DNA repair polymerase/ ligase
   reaction: has inherent polymerization and ligase activities that allow it to fill the short gaps that can arise after realignment of the broken ends and to seal the resulting nicks, contributing to genome stability during the stationary phase and germination; has an intrinsic 5'-2-deoxyribose-5-phosphate (dRP) lyase activity located at the N-terminal ligase domain [PMID 26826709]; ATP + (deoxyribonucleotide)(n)-3'-hydroxyl + 5'-phospho-(deoxyribonucleotide)(m) => (deoxyribonucleotide)(n+m) + AMP + diphosphate (according to UniProt)
- lonB (BSU_28210): protein quality control
   product: Lon-like ATP-dependent protease
   reaction: Hydrolysis of proteins in presence of ATP (according to UniProt)
   localization: localized to the forespore membrane early in development, followed by localization throughout the forespore later in development [PMID 18689473]
- lysA (BSU_23380): biosynthesis of lysine
   product: diaminopimelate decarboxylase
   EC: 4.1.1.20
   reaction: H+ + meso-2,6-diaminopimelate => CO2 + L-lysine (according to UniProt)
   cofactors: PLP (according to UniProt)
- lytH (BSU_32340): endospore cortex maturation
   product: peptidoglycan hydrolase
   reaction: cleaves the peptide bond between L-Ala (position 1 in the peptioglycan peptide) and D-Glu (position 2) [PMID 18266855]
- mbl (BSU_36410): cell shape determination
   product: mreB-like protein
   reaction: forms helical filaments in a heterologous system [PMID 21091501]; required for cwlO activity [PMID 23869552]
   localization: during logarithmic growth, mbl forms discrete patches that move processively along peripheral tracks perpendicular to the cell axis [PMID 21636744]; forms transverse bands as cells enter the stationary phase [PMID 21636744]; close to the inner surface of the cytoplasmic membrane [PMID 16950129]; reports on helical structures formed by Mbl [PMID 16950129, 20566861] seem to be misinterpretation of data [PMID 21636744]; Mbl patch speed depends on the growth rate, the faster growth, the higher the patch speed [PMID 28589952]
   essential: yes
- mcsA (BSU_00840): control of ctsR activity
   product: activator of mcsB kinase activity
   reaction: binding to and activation of mcsB arginine kinase activity [PMID 38625935, 39232187]
   modification: phosphorylated on Arg-169 [PMID 22517742]
- mcsB (BSU_00850): control of ctsR activity
   product: protein arginine kinase
   reaction: phosphorylates and thereby targets non-functional ctsR for degradation by clpP/clpC [PMID 20852588]; phosphorylates and thereby targets mgsR for degradation by clpP/clpX [PMID 32477307]; forms a gated kinase chamber to mark aberrant bacterial proteins for degradation by clpC-clpP [PMID 34328418]; ATP + L-arginyl-[protein] => ADP + H+ + Nω-phospho-L-arginyl-[protein] (according to UniProt)
   modification: autophosphorylation on specific arginine residues [PMID 20852588, 21622759], dephosphorylation by ywlE [PMID 20852588, 21622759]; autophosphorylation stimulates mcsB activity as adaptor protein for clpC [PMID 21622759]
   localization: cytoplasm (according to UniProt)
- mdfA (BSU_11410): control of clpC-clpP-mediated degradation of metabolic enzymes in the forespore
   product: metabolic differentiation factor A, adaptor protein
   reaction: targets citZ for clpC-clpP-dependent degradation in the forespore [PMID 40086876]
   localization: peripheral forespore membrane protein [PMID 40086879]; forespore cytoplasm [PMID 40086876]
- mmgA (BSU_24170): mother cell metabolism, leucine utilization
   product: degradative acetoacetyl-CoA thiolase
   EC: 2.3.1.9
   reaction: 2 acetyl-CoA => CoA + acetoacetyl-CoA  [PMID 19935659]
- mmgB (BSU_24160): mother cell metabolism
   product: 3-hydroxyacyl-CoA dehydrogenase (acetoacetyl-CoA)
   EC: 1.1.1.157
   reaction: (3S)-hydroxybutanoyl-CoA + NADP+ => acetoacetyl-CoA + H+ + NADPH (according to UniProt)
- mmgC (BSU_24150): mother cell metabolism
   product: acyl-CoA dehydrogenase
   reaction: A + 2,3-saturated acyl-CoA => 2,3-dehydroacyl-CoA + AH2 (according to UniProt)
   cofactors: FAD (according to UniProt)
- mmgD (BSU_24140): mother cell metabolism
   product: 2-methylcitrate synthase
   EC: 2.3.3.5
   reaction: propionyl-CoA + H2O + oxaloacetate => 2-methylcitrate + CoA [PMID 28956599]; does also have (albeit weaker) citrate synthase activity [PMID 28956599]; acetyl-CoA + H2O + oxaloacetate => citrate + CoA + H+ (according to UniProt)
- mmgE (BSU_24130): mother cell metabolism
   product: 2-methylcitrate dehydratase
   EC: 4.2.1.79
   reaction: 2-methylcitrate => 2-methylaconitate [PMID 28956599]; citrate => cis-aconitate + H2O (according to UniProt)
   cofactors: Fe-S cluster [PMID 29292548]
- mmgF (BSU_24120): mother cell metabolism
   product: methylisocitrate lyase
   EC: 4.1.3.30
   reaction: 2-methyl-isocitrate => pyruvate + succinate [PMID 28956599]; 3-hydroxybutane-1,2,3-tricarboxylate => pyruvate + succinate (according to UniProt)
- murB (BSU_15230): peptidoglycan precursor biosynthesis
   product: UDP-N-acetylenolpyruvoylglucosamine reductase
   EC: 1.1.1.158
   reaction: NADP+ + UDP-N-acetyl-α-D-muramate => H+ + NADPH + UDP-N-acetyl-3-O-(1-carboxyvinyl)-α-D-glucosamine (according to UniProt)
   cofactors: FAD (according to UniProt)
   localization: forms banded patterns along the length of the cell, this pattern formation depends on mreB [PMID 20233306]
   essential: yes
- murG (BSU_15220): peptidoglycan precursor biosynthesis
   product: UDP-N-acetylglucosamine-N-acetylmuramyl-(pentapeptide)pyrophosphoryl-undecaprenol N-acetylglucosamine transferase
   EC: 2.4.1.227
   reaction: converts lipid I to lipid II by attaching GlcNAc to the bactoprenol carrier-conjugated UDP-N-acetylmuramic acid (UDP-MurNAc) pentapeptide molecule; Mur2Ac(oyl-L-Ala-γ-D-Glu-L-Lys-D-Ala-D-Ala)-diphospho-di-trans,octa-cis-undecaprenol + UDP-N-acetyl-α-D-glucosamine => β-D-GlcNAc-(1→4)-Mur2Ac(oyl-L-Ala-γ-D-Glu-L-Lys-D-Ala-D-Ala)-diphospho-di-trans,octa-cis-undecaprenol + H+ + UDP (according to UniProt)
   effectors: activity during sporulation is stimulated by spoVK [PMID 39405354]
   localization: peripheral membrane protein [PMID 24706874]; associates with membrane areas of increased fluidity [PMID 27791134]; in the presence of daptomycin, MurG delocalizes from the membrane to the cytoplasm [PMID 27791134]; forms banded patterns along the length of the cell, this pattern formation depends on mreB [PMID 17880425]; division septa [PMID 36649910]
   essential: yes
- pbpF (BSU_10110): bifunctional glucosyltransferase/ transpeptidase, synthesis of spore peptidoglycan
   product: forespore-specific penicillin-binding protein 2C
   reaction: synthesis of spore peptidoglycan (with pbpG) [PMID 11567005]; [GlcNAc-(1→4)-Mur2Ac(oyl-L-Ala-γ-D-Glu-L-Lys-D-Ala-D-Ala)](n)-diphospho-di-trans,octa-cis-undecaprenol + β-D-GlcNAc-(1→4)-Mur2Ac(oyl-L-Ala-γ-D-Glu-L-Lys-D-Ala-D-Ala)-diphospho-di-trans,octa-cis-undecaprenol = [GlcNAc-(1→4)-Mur2Ac(oyl-L-Ala-γ-D-Glu-L-Lys-D-Ala-D-Ala)](n+1)-diphospho-di-trans-octa-cis-undecaprenol + di-trans,octa-cis-undecaprenyl diphosphate + H+ (according to UniProt); Preferential cleavage: (Ac)(2)-L-Lys-D-Ala-|-D-Ala. Also transpeptidation of peptidyl-alanyl moieties that are N-acyl substituents of D-alanine (according to UniProt)
   localization: cell membrane, the major part is exposed to the outside (according to UniProt); forespore [PMID 15758244]; during vegetative growth: septal, low flourescence at periphery [PMID 14731276]
- pbpG (BSU_37510): bifunctional glucosyltransferase/ transpeptidase, synthesis of spore peptidoglycan, stabilization of septal pore during engulfment
   product: forespore-specific penicillin-binding protein 2d
   reaction: synthesis of spore peptidoglycan (with pbpF) [PMID 11567005]; [GlcNAc-(1→4)-Mur2Ac(oyl-L-Ala-γ-D-Glu-L-Lys-D-Ala-D-Ala)](n)-diphospho-di-trans,octa-cis-undecaprenol + β-D-GlcNAc-(1→4)-Mur2Ac(oyl-L-Ala-γ-D-Glu-L-Lys-D-Ala-D-Ala)-diphospho-di-trans,octa-cis-undecaprenol => [GlcNAc-(1→4)-Mur2Ac(oyl-L-Ala-γ-D-Glu-L-Lys-D-Ala-D-Ala)](n+1)-diphospho-di-trans-octa-cis-undecaprenol + di-trans,octa-cis-undecaprenyl diphosphate + H+ (according to UniProt); Preferential cleavage: (Ac)(2)-L-Lys-D-Ala-|-D-Ala. Also transpeptidation of peptidyl-alanyl moieties that are N-acyl substituents of D-alanine (according to UniProt)
   localization: cell membrane, the major part of the protein is exposed to the outside (according to UniProt); forespore Link to a summary
- pbpI (BSU_27310): unknown
   product: penicillin-binding protein 4b
   localization: anchored to the membrane, the major part is exposed to the outside (according to UniProt); during vegetative growth: evenly distributed along the membrane [PMID 14731276]
- pdaA (BSU_07980): spore cortex peptidoglycan synthesis
   product: N-acetylmuramic acid deacetylase
   reaction: deacetylation of N-acetylmuramic acid and cyclization of the product to form muramic-δ-lactam [PMID 37021938]; de-N-acetylation of N-acetylglucosamine and N-acetyl-muramic acid for spore cortex peptidoglycan [PMID 15687192]
- pdaB (BSU_01570): spore cortex formation
   product: polysaccharide deacetylase
   localization: forespore (according to Swiss-Prot)
- pghL (BSU_17820): polyglutamic acid degradation
   product: phage-derived gamma polyglutamic acid hydrolase
   reaction: hydrolysis of polyglutamic acid [PMID 26158264]
   localization: cell membrane (according to UniProt)
- phoB (BSU_05740): aquisition of phosphate upon phosphate starvation, ether lipid synthesis
   product: alkaline phosphatase III, heptaprenylglyceryl phosphate processing phosphatase
   EC: 3.1.3.1
   reaction: phosphate monoester + H2O => alcohol + phosphate (according to UniProt)
   modification: phosphorylated on ser/ thr/ tyr [PMID 16493705]
   localization: extracellular (signal peptide) [PMID 18957862]
- phoP (BSU_29110): regulation of phosphate metabolism (phoA, phoB, phoD, resABCDE, tagA-tagB, tagDEF, tuaA-H)
   product: two-component response regulator (OmpR family)
   effectors: phosphorylation stimulates DNA-binding activity
   modification: phosphorylation by phoR under conditions of phosphate limitation (stimulates DNA-binding activity)
   localization: cytoplasm (according to UniProt)
- phoR (BSU_29100): regulation of phosphate metabolism
   product: two-component sensor kinase
   reaction: autophosphorylation, phosphorylation of phoP; ATP + protein L-histidine => ADP + protein N-phospho-L-histidine (according to UniProt)
   effectors: activity is inhibited by binding of an intermediate of wall teichoic acid biosynthesis (lipid V composed of poly(glycerol phosphate) to the intracellular PAS domain of phoR [PMID 25315493]; the kinase activity is activated by an intermediate in the WTA biosynthetic pathway (product of tagA or tagB) [PMID 29644746]
   modification: autophosphorylation on a His residue in response to the the availability of an intermediate of wall teichoic acid bioynthesis, autophosphorylation is prevented by binding of this intermediate to the intracellular PAS domain of phoR [PMID 25315493]
   localization: cell membrane (according to UniProt)
- prkA (BSU_08970): control of sigK-dependent gene expression
   product: AAA+ ATP-dependent protease
   reaction: binds and hydrolyzes ATP [PMID 36041628]; inactivation of scoC [PMID 25983726]
   modification: phosphorylated by prkC on The-217 [PMID 36041628]
   localization: spore coat [PMID 25983726]
- refZ (BSU_29630): relocalization of the ftsZ ring, placement of the sporulation septum
   product: regulator of ftsZ
   reaction: facilitates switch from medial to polar ftsZ ring placement during sporulation [PMID 22730127]; binds to specific DNA motifs (RBMs) that localize near the poles at the time of septation [PMID 31160399]; facilitates the timely assembly of polar Z-rings and partially defines the region of chromosome initially captured in the forespore [PMID 31160399]; a refZ noc double mutant is defective in cell division and exhibits reduced sporulation [PMID 35506695]
   localization: polar foci [PMID 22730127]; at the side of asymmetric septum formation at the mother cell side of the septum (depends on spoIIE) [PMID 38705388]
- rppH (BSU_30630): DNA repair, RNA degradation
   product: 8-oxo-dGTPase (antimutator), RNA pyrophosphohydrolase
   reaction: removal of pyrophosphate from the 5' end of mRNAs to make RNA accessible for degradation by RNases [PMID 21925382]; RppH requires at least two unpaired nucleotides at the 5' end of its RNA substrates and prefers three or more. The second of these 5'-terminal nucleotides must be G, whereas a less strict preference for a purine is evident at the third position, and A is slightly favored over G at the first position [PMID 23610425, 23610407]; decapping of NAD-capped RNAs [PMID 30110644]; 8-oxo-dGTP + H2O => 8-oxo-dGMP + diphosphate + H+ (according to UniProt)
- rsfA (BSU_37620): control of expression of sigF-dependent genes
   product: regulator of sigF activity
   localization: forespore (according to Swiss-Prot)
- sbp (BSU_15270): unknown
   localization: cell membrane (according to UniProt)
- scoA (BSU_38990): 3-hydroxybutyrate utilization
   product: succinyl CoA:3-oxoacid CoA-transferase (subunit A)
   EC: 2.8.3.5
   reaction: 3-oxo acid + succinyl-CoA => 3-oxoacyl-CoA + succinate (according to UniProt)
- scoB (BSU_38980): 3-hydroxybutyrate utilization
   product: succinyl CoA:3-oxoacid CoA-transferase (subunit B)
   EC: 2.8.3.5
   reaction: 3-oxo acid + succinyl-CoA => 3-oxoacyl-CoA + succinate (according to UniProt)
- seaA (BSU_22850): involved in spore envelope assembly
- shfA (BSU_00610): control of sporulation entry in neighbor cells
   product: sporulation heterogeneity factor Antidote
   localization: forespore outer membrane [PMID 39423260]
- shfP (BSU_35040): control of sporulation entry in neighbor cells
   product: sporulation-specific phosphodiesterase
   reaction: generates extracellular glycerol, which delays entry of neighbor cells into sporulation [PMID 39423260]
   localization: in the intermembrane macromolecular matrix surrounding the forespore [PMID 39423260]
- sigF (BSU_23450): transcription of sporulation genes (early forespore)
   product: RNA polymerase forespore-specific (early) sigma factor SigF
- sigG (BSU_15330): transcription of sporulation genes (late forespore)
   product: RNA polymerase sporulation forespore-specific (late) sigma factor SigG
   effectors: csfB inhibits SigG activity [PMID 19497328]; the activity of sigG-containing RNA polymerase is modulated by ylyA [PMID 23678950]
- sigK (BSU_25760): late mother cell-specific gene expression
   product: RNA polymerase sporulation-specific sigma factor(sigma-K) (5' part of the gene)

Parent categories: Lifestyles > Sporulation > Sporulation proteins
